Reaction: S-Adenosyl-L-methionine + Lanosterol <-> S-Adenosyl-L-homocysteine + 24-Methylene-24,25-dihydrolanosterol (SABIO-RK)
MetaNetX Reaction: MNXR131227

Glycine max: sterol 24-C-methyltransferase (EC 2.1.1.41), Q43445. Source: Identification and characterization of an S-adenosyl-L-methionine: delta 24-sterol-C-methyltransferase cDNA from soybean (PMID 8621604).
  S-Adenosyl-L-methionine + Lanosterol => 24-Methylene-24,25-dihydrolanosterol + S-Adenosyl-L-homocysteine